EC 1.14.11.55: ectoine hydroxylase (BRENDA) (part 2 of 2)

Zhao, Q.; Li, S.; Lv, P.; Sun, S.; Ma, C.; Xu, P.; Su, H.; Yang, C. High ectoine production by an engineered Halomonas hydrothermalis Y2 in a reduced salinity medium (2019), Microb. Cell Fact., 18, 184 .
Organisms: Halomonas hydrothermalis, Halomonas hydrothermalis Y2
Application: synthesis (in an optimized medium containing 100 g/l NaCl in a 500-ml flask, the double mutant lacking EctD and ectoine hydrolaseDoeA synthesizes 3.13 g/l ectoine after 30 h cultivation. Mutants additionally lacking key Na+/H+ antiporter Mrp can synthesize around 7 g/l or 500 mg/(g DCW) in the medium containing lower concentration of NaCl. During a fed-batch fermentation process with 60 g/l NaCl stress, a maximum 10.5 g/l ectoine is accumulated by the Mrp-deficient strain,with a specific production of 765 mg/(g DCW) and a yield of 0.21 g/g monosodium glutamate) [Halomonas hydrothermalis]